Causal activity model. Organism: Mus musculus.

1. activity of Comt [PMID 24591155]
   is causally upstream of or within response to temperature stimulus [PMID 24591155]

2. activity of Comt [PMID 24591155]
   is causally upstream of or within dopamine metabolic process [PMID 24591155]

3. activity of Comt [PMID 24591155]
   is causally upstream of or within response to toxic substance [PMID 24591155]

4. activity of Comt [PMID 24591155]
   occurs in: cytosol [PMID 24591155]

5. activity of Comt [PMID 24591155]
   occurs in: vesicle [PMID 24591155]

6. activity of Comt [PMID 24591155]
   is causally upstream of or within norepinephrine metabolic process [PMID 24591155]

Gene products: Comt

Model: Comt mouse PMID:24591155